L-methionine biosynthesis via de novo pathway in Pongo abelii (Sumatran orangutan) (Pongo pygmaeus abelii)

Class: Amino-acid biosynthesis

Sub-pathway: L-methionine from L-homocysteine (BhmT route)
Step 1 of 1: Betaine--homocysteine S-methyltransferase 1, gene BHMT, UniProt Q5RFG2, EC 2.1.1.5
  L-homocysteine + glycine betaine => N,N-dimethylglycine + L-methionine [RHEA:22336]
  Cofactors: Zn(2+)
  Location: Cytoplasm, cytosol. Nucleus
  Evidence for the pathway: by similarity
Step 1 of 1: S-methylmethionine--homocysteine S-methyltransferase BHMT2, gene BHMT2, UniProt Q5RF32, EC 2.1.1.10
  S-methyl-L-methionine + L-homocysteine = 2 L-methionine + H(+) [RHEA:26337]
  Cofactors: Zn(2+)
  Function: Involved in the regulation of homocysteine metabolism. Converts betaine and homocysteine to dimethylglycine and methionine, respectively. This reaction is also required for the irreversible oxidation of choline (By similarity).
